SLC-mediated transport of neurotransmitters

Organism: Homo sapiens
Source: Reactome R-HSA-442660; GO: neurotransmitter transport (GO:0006836)

Parent pathway: SLC-mediated transmembrane transport

The SLC6 gene family encodes proteins that mediate neurotransmitter uptake thus terminating a synaptic signal. The proteins mediate transport of GABA (gamma-aminobutyric acid), norepinephrine, dopamine, serotonin, glycine, taurine, L-proline, creatine and betaine. These transporters are mainly present in the CNS and PNS (Chen NH et al, 2004).
References, PMID: 12719981

Steps, following the curated links (steps without a link are placed after those that make their inputs):

Step 1. SLC6A19-mediated uptake of neutral amino acids
SLC6A19 mediates the uptake of neutral amino acids across the plasma membrane. Uptake of an amino acid molecule is accompanied by uptake of a sodium ion. The protein is abundant in cells in the small intestine and kidney. Its deficiency is associated with Hartnup disorder, the failure to take up neutral amino acids efficiently from the gut lumen and to reabsorb them in the proximal kidney tubule (Kleta et al. 2004, Seow et al. 2004).
Reaction: Na+ [extracellular region] + ligands of SLC6A19 [extracellular region] → Na+ [cytosol] + ligands of SLC6A19 [cytosol]
Enzyme or catalyst: SLC6A19 [plasma membrane], amino acid transmembrane transporter activity
Where:
  ligands of SLC6A19 = any of Gly, L-Ala, L-Gln, L-Ile, L-Leu, L-methionine, L-Phe, L-Trp, L-Tyr, L-Val, Cys, L-Ser
  Gly = glycine zwitterion
  L-Ala = L-alanine zwitterion
  L-Gln = L-glutamine zwitterion
  L-Ile = L-isoleucine zwitterion
  L-Leu = L-leucine zwitterion
  L-methionine = L-methionine zwitterion
  L-Phe = L-phenylalanine zwitterion
  L-Trp = L-tryptophan zwitterion
  L-Tyr = L-tyrosine zwitterion
  L-Val = L-valine zwitterion
  Cys = L-cysteine zwitterion
  L-Ser = L-serine zwitterion
References, PMID: 15286787, 15286788
Leads to: step 7

Step 2. SLC6A14-mediated uptake of basic and neutral amino acids and of beta-alanine
SLC6A14, associated with the plasma membrane, mediates the uptake of multiple basic and nonpolar amino acids as well as beta-alanine. Uptake of one amino acid molecule is accompanied by uptake of two sodium ions and a chloride ion. As assessed by Northern blotting, SLC6A14 is expressed at high levels in lung but only at low levels, if at all, in intestine or kidney (Sloan & Mager 1999, Anderson et al. 2008).
Reaction: 2 Na+ [extracellular region] + SLC6A14 ligands [extracellular region] + Cl- [extracellular region] → SLC6A14 ligands [cytosol] + 2 Na+ [cytosol] + Cl- [cytosol]
Enzyme or catalyst: SLC6A14 [plasma membrane], amino acid transmembrane transporter activity
Where:
  SLC6A14 ligands = any of L-Ala, L-Arg, L-His, L-Ile, L-Leu, L-Lys, L-methionine, L-Val, Cys, L-Ser, b-Ala, Gly, L-Trp
  L-Arg = L-argininium(1+)
  L-His = L-histidine zwitterion
  L-Lys = L-lysinium(1+)
  b-Ala = beta-alanine zwitterion
References, PMID: 10446133, 18599538
Follows, from another pathway: SLC1A4-mediated exchange of extracellular alanine for cytosolic serine, threonine, or cysteine (in Amino acid transport across the plasma membrane)
Leads to: step 7

Step 3. SLC6A5,9 cotransport Gly, Cl-, Na+ from extracellular region to cytosol
The amino acid glycine plays an important role in neurotransmission. Its action is terminated by rapid re-uptake into the pre-synaptic terminal or surrounding glial cells. This re-uptake is mediated by the sodium- and chloride-dependent glycine transporters 1 and 2 (GLYT1 and GLYT2 respectively). GLYT1 is encoded by the human gene SLC6A9 and is expressed in the brain, liver, kidney, pancreas, lung and placenta (Kim KM et al, 1994). GLYT2 is encoded by the human gene SLC6A5 and is predominantly expressed in the medulla (Morrow JA et al, 1998). Defects in SLC6A5 cause startle disease (STHE or hyperekplexia). STHE is is a human neurological disorder characterized by an excessive startle response (Rees MI et al, 2006).
Reaction: Na+ [extracellular region] + Cl- [extracellular region] + Gly [extracellular region] → L-glycine [cytosol] + Na+ [cytosol] + Cl- [cytosol]
Enzyme or catalyst: SLC6A5,9 [plasma membrane], glycine:sodium symporter activity
Where:
  L-glycine = glycine zwitterion
  SLC6A5,9 = any of SLC6A9, SLC6A5
References, PMID: 9845349, 8183239, 16751771
Leads to: step 7

Step 4. SLC25A18,22 import L-Glu, H+
Mitochondrial glutamate carriers 1 and 2 (SLC25A22, GC1, and SLC25A18, GC2) belong to the mitochondrial carrier family of transport proteins that shuttle substrates, metabolites, and cofactors through the mitochondrial membrane, connecting the cytosol to the mitochondrial matrix. Glutamate (Glu) can be co-transported with H+ via SLC25A18 and SLC25A22, located on the inner mitochondrial membrane (Fiermonte et al., 2002). Defects in SLC25A22 can cause early infantile epileptic encephalopathy 3 (EIEE3; MIM:609304), a severe neonatal epilepsy characterized by very early onset, erratic and fragmentary myoclonus. With no treatment available, children with EIEE3 die within 1 or 2 years of birth or survive in a vegetative state (Molinari et al., 2005; reviewed in Spoto et al., 2021).
Reaction: L-Glu [cytosol] + H+ [cytosol] → L-Glu [mitochondrial matrix] + H+ [mitochondrial matrix]
Enzyme or catalyst: SLC25A18,A22 [mitochondrial inner membrane], amino acid:proton symporter activity
Where:
  L-Glu = L-glutamate(1-)
  SLC25A18,A22 = any of SLC25A18, SLC25A22
References, PMID: 11897791, 15592994, 34679360
Follows, from another pathway: PXLP-K259-GOT1 transaminates 2-OG and L-Asp (in Malate-aspartate shuttle)
Leads on, in another pathway, to: GOT2 transaminates OA and L-Glu (in Malate-aspartate shuttle)

Step 5. Vesicular glutamate transport
There are two classes of glutamate transporters; the excitatory amino acid transporters (EAATs) which depend on an electrochemical gradient of Na+ ions and vesicular glutamate transporters (VGLUTs) which don't. Together, these transporters uptake and release glutamate to mediate this neurotransmitter's excitatory signal and are part of the glutamate-gluatamine cycle.
Three members of the SLC17A gene family (7, 6 and 8) encode VGLUTs 1-3 respectively (Ni et al. 1996, Takamori et al. 2001, Takamori et al. 2002 respectively). VGLUT1 (brain-specific Na+-dependent phopshate transporter, BNPI) and VGLUT2 (differentiation-associated Na+-dependent phosphate transporter, DNPI) were identified first and originally characterized as phosphate transporters. However, they are localized to synaptic vesicles, not the plasma membrane (like EAATs) and transport the organic anion glutamate into synaptic vesicles. This uptake is thought to be coupled to the proton electrochemical gradient generated by a vacuolar type H+-ATPase. They are all expressed in the CNS in neuron-rich areas but VGLUT3 is also expressed on astrocytes and in liver and kidney.
Reaction: L-Glu [cytosol] + H+ [synaptic vesicle] → L-Glu [synaptic vesicle] + H+ [cytosol]
Enzyme or catalyst: VGLUTs [synaptic vesicle membrane], L-glutamate transmembrane transporter activity
Where:
  VGLUTs = any of SLC17A7, SLC17A6, SLC17A8
References, PMID: 8632143, 12151341, 11698620

Step 6. GAT1-3 mediate Na+/Cl- dependent GABA transport
Four transporters mediate GABA uptake in the brain, GAT1-3 and BGT1. They terminates the action of GABA by high affinity sodium-dependent reuptake into presynaptic terminals. Transport of GABA by GAT1-3 is proposed to be accompanied by 2Na+ ions and 1 Cl- ion (Loo DD et al, 2000).
SLC6A1 encodes a sodium- and chloride-dependent GABA transporter 1, GAT1, which is the predominant GABA transporter in brain. It is widely distributed in the brain and co-localized to GABAergic neurons (Nelson H et al, 1990). SLC6A13 encodes a sodium- and chloride-dependent GABA transporter 2, GAT2, which is localized to GABAergic neurons in the brain. It is also found in retina, liver and kidney (Christiansen B et al, 2007). SLC6A11 encodes a sodium- and chloride-dependent GABA transporter 3, GAT3. It is expressed in the brain and localizes to GABAergic neurons (Borden LA et al, 1994).
Reaction: 2 Na+ [extracellular region] + Cl- [extracellular region] + GABA [extracellular region] → 2 Na+ [cytosol] + GABA [cytosol] + Cl- [cytosol]
Enzyme or catalyst: SLC6A GABA transporters [plasma membrane], gamma-aminobutyric acid:sodium:chloride symporter activity
Where:
  GABA = gamma-aminobutyric acid zwitterion
  SLC6A GABA transporters = any of SLC6A1, SLC6A11, SLC6A13
References, PMID: 2387399, 10973981, 17502375, 7874447
Leads to: step 7
Leads on, in another pathway, to: GABA translocates from cytosol to mitochondrial matrix (in Degradation of GABA); Loading of GABA into clathrin sculpted GABA transport vesicle lumen (in GABA synthesis, release, reuptake and degradation)

Step 7. Vesicular inhibitory amino acid transport
Gamma-Aminobutyric acid (GABA) is the major inhibitory
transmitter of the vertebrate retina. The gene SLC32A1 encodes the vesicular inhibitory amino acid transporter (VIAAT, also called vesicular GABA transporter VGAT) (Jellali A et al, 2002). VIAAT is a proton-coupled amino acid antiporter, uptaking the inhibitory neurotransmitters GABA and glycine into synaptic vesicles in exchange for protons. This process is driven by the H+-ATPase, providing the driving force for uptake of these neurotransmitters. The protein is expressed throughout the terminal ends of horizontal cells of the retina.
Reaction: Inhibitory amino acids [cytosol] + H+ [synaptic vesicle] → H+ [cytosol] + Inhibitory amino acids [synaptic vesicle]
Enzyme or catalyst: SLC32A1 [synaptic vesicle membrane], gamma-aminobutyric acid:proton symporter activity
Where:
  Inhibitory amino acids = any of GABA, L-glycine
References, PMID: 12115694

Step 8. SLC6A20 cotransports L-Pro, Na+ from the extracellular region to cytosol
SLC6A20, associated with the plasma membrane, mediates the uptake of proline plus a sodium ion. The human protein is expressed in the intestine and kidney (Takanaga et al. 2005).
Reaction: Na+ [extracellular region] + L-Pro [extracellular region] → Na+ [cytosol] + L-Pro [cytosol]
Enzyme or catalyst: SLC6A20 [plasma membrane], amino acid transmembrane transporter activity
Where:
  L-Pro = L-proline zwitterion
References, PMID: 15632147

Step 9. PROT mediates L-proline uptake
The amino acid L-proline can act as a neurotransmitter. Its actions are terminated by its re-uptake from the synaptic cleft into the pre-synaptic terminal in the brain. This re-uptake is mediated by a sodium-dependent proline transporter, PROT (Shafqat S et al, 1995).
Reaction: Na+ [extracellular region] + L-Pro [extracellular region] + Cl- [extracellular region] → Na+ [cytosol] + L-Pro [cytosol] + Cl- [cytosol]
Enzyme or catalyst: SLC6A7 [plasma membrane], proline:sodium symporter activity
References, PMID: 7651355

Step 10. SLC6A15-mediated amino acid uptake
SLC6A15, associated with the plasma membrane, mediates the uptake of a broad range of amino acids plus a sodium ion, transporting branched-chain amiono acids and methionine most efficiently. The human protein is expressed in the brain (Takanaga et al. 2005).
Reaction: Na+ [extracellular region] + ligands of SLC6A15 [extracellular region] → Na+ [cytosol] + ligands of SLC6A15 [cytosol]
Enzyme or catalyst: SLC6A15 [plasma membrane], amino acid transmembrane transporter activity
Where:
  ligands of SLC6A15 = any of L-Ala, L-Asn, L-Gln, L-Ile, L-Leu, L-methionine, L-Pro, L-Thr, L-Val, Cys, L-Ser, HPRO
  L-Asn = L-asparagine zwitterion
  L-Thr = L-threonine zwitterion
  HPRO = trans-4-hydroxy-L-proline zwitterion
References, PMID: 16226721

Step 11. NAT1 mediates norepinephrine uptake
Noradrenaline (NAd, norepinephrine) is a neurotransmitter whose action is mediated by the noradrenaline transporter NAT1. NAT1 is a monoamine transporter that transports noradrenaline together with Na+ and Cl- from the synapse back to its vesicles for storage until later use (Gu et al., 1994). NAT1 is encoded by the human gene SLC6A2 and is expressed in the CNS and adrenal gland (Pacholczyk et al. 1991). Defects in SLC6A2 results in orthostatic intolerance (OI), which is a syndrome characterized by lightheadedness, fatigue and development of symptoms during upright standing, relieved by sitting back down again (Shannon et al. 2000).
Reaction: Na+ [extracellular region] + Cl- [extracellular region] + NAd [extracellular region] → NAd [cytosol] + Na+ [cytosol] + Cl- [cytosol]
Enzyme or catalyst: SLC6A2 [plasma membrane], norepinephrine:sodium symporter activity
Where:
  NAd = (R)-noradrenaline(1+)
References, PMID: 2008212, 8125921, 10684912

Step 12. Reuptake of dopamine from the synaptic cleft into neurons
The human gene SLC6A3 encodes the sodium-dependent dopamine transporter, DAT which mediates the re-uptake of dopamine from the synaptic cleft (Gu et al., 1994; Vandenbergh DJ et al, 2000). Dopamine can then be degraded by either COMT or monoamine oxidase.
Reaction: Na+ [extracellular region] + Cl- [extracellular region] + DA [extracellular region] → DA [cytosol] + Na+ [cytosol] + Cl- [cytosol]
Enzyme or catalyst: SLC6A3 [plasma membrane], monoamine transmembrane transporter activity
Where:
  DA = dopaminium(1+)
References, PMID: 8125921, 10889531
Leads on, in another pathway, to: Enzymatic degradation of Dopamine by monoamine oxidase; Enzymatic degradation of dopamine by COMT

Step 13. Uptake of Noradrenaline
Noradrenaline is cleared from the synaptic cleft by Noaradrenaline uptake transporter. This reaction is carried out by neurons as well as astrocytes.
Reaction: NAd [extracellular region] → NAd [cytosol]
Enzyme or catalyst: SLC22A1,SLC22A2 [plasma membrane], neurotransmitter transmembrane transporter activity
Where:
  SLC22A1,SLC22A2 = any of SLC22A2, SLC22A1
References, PMID: 9260930
Follows, from another pathway: Release of noradrenaline at the synapse (in Norepinephrine Neurotransmitter Release Cycle)
Leads on, in another pathway, to: Catabolism of Noradrenaline (in Norepinephrine Neurotransmitter Release Cycle)

Step 14. Reuptake of serotonin from the synapse
The human gene SLC6A4 encodes the sodium-dependent serotonin transporter 5HTT which mediates the re-uptake of serotonin from the synaptic cleft thus terminating the action of serotonin (Canli T and Lesch KP, 2007). The serotonin taken up in the cytosol from the synaptic cleft may be recycled into synaptic vesicles or metabolized.
Reaction: Na+ [extracellular region] + 5HT [extracellular region] → 5HT [cytosol] + Na+ [cytosol]
Enzyme or catalyst: SLC6A4 [plasma membrane], monoamine transmembrane transporter activity
Where:
  5HT = serotonin(1+)
References, PMID: 17726476

Members (21): SLC17A6, SLC17A7, SLC17A8, SLC22A1, SLC22A2, SLC25A18, SLC25A22, SLC32A1, SLC6A1, SLC6A11, SLC6A13, SLC6A14, SLC6A15, SLC6A19, SLC6A2, SLC6A20, SLC6A3, SLC6A4, SLC6A5, SLC6A7, SLC6A9